Pathway: isopentenyl diphosphate biosynthesis via DXP pathway
Organism: Lactiplantibacillus plantarum (strain ATCC BAA-793 / NCIMB 8826 / WCFS1) (Lactobacillus plantarum)

Class: Isoprenoid biosynthesis

Sub-pathway: isopentenyl diphosphate from 1-deoxy-D-xylulose 5-phosphate
Step 3 of 6: 4-diphosphocytidyl-2-C-methyl-D-erythritol kinase, gene ispE (lp_0460), UniProt Q88Z91, EC 2.7.1.148
  4-CDP-2-C-methyl-D-erythritol + ATP = 4-CDP-2-C-methyl-D-erythritol 2-phosphate + ADP + H(+) [RHEA:18437]
  Evidence for the pathway: by sequence model
